EC 4.2.1.167: (R)-2-hydroxyglutaryl-CoA dehydratase

Class: Lyases (EC 4.-.-.-) > Carbon-oxygen lyases (EC 4.2.-.-) > Hydro-lyases (EC 4.2.1.-)
Reaction catalysed:
- (R)-2-hydroxyglutaryl-CoA = (2E)-glutaconyl-CoA + H2O
Rhea reactions: (R)-2-hydroxyglutaryl-CoA = (2E)-glutaconyl-CoA + H2O (RHEA:42448)
Comments:
- The enzymes from the bacteria Acidaminococcus fermentans and Clostridium symbiosum are involved in the fermentation of L-glutamate.
- The enzyme contains [4Fe-4S] clusters, FMNH2 and riboflavin.
- It must be activated by a an activator protein.
- Once activated, it can catalyze many turnovers.
Cofactors recorded on its proteins: [4Fe-4S] cluster (2), FMN (2), Mg(2+) (2)
Pathways recorded on its proteins:
- Amino-acid degradation; L-glutamate degradation via hydroxyglutarate pathway; crotonoyl-CoA from L-glutamate (2)

Swiss-Prot proteins (2 in 1 organisms):
- Acidaminococcus fermentans (strain ATCC 25085 / DSM 20731 / CCUG 9996 / CIP 106432 / VR4): hgdA (P11569), hgdB (P11570)
